ENDOG (Homo sapiens): relations recorded in Comparative Toxicogenomics Database
Pathway Commons computed the links between genes from records about chemicals. Many just mean that two genes share a chemical or a treatment in the cited papers.

ENDOG has its expression controlled by NOG [PMID 27188386]; PIK3CA [PMID 20453058]; PPARA [PMID 19710929].
ENDOG is affected by (+)-Tetrandrine [PMID 26822499]; (Z)-3-(4-iodophenyl)-2-mercaptoacrylic acid [PMID 20484155]; 2,3,7,8-tetrachlorodibenzodioxine [PMID 11007951]; 2-methylcholine [PMID 21179406]; 4,4'-sulfonyldiphenol [PMID 31601247]; 4-hydroperoxycyclophosphamide [PMID 18034189]; Arsenic [PMID 21291286]; Auriculasin [PMID 30817944]; Copper [PMID 20971185]; Glucose [PMID 17309078]; Lupiwighteone [PMID 31604113]; N-acetyl-L-cysteine [PMID 17309078, 18034189]; Resveratrol [PMID 16617056, 20484155]; Selenium [PMID 19244175]; Vitamin E [PMID 19244175]; acrylamide [PMID 32763439]; atrazine [PMID 22378314, 25929836]; bisphenol A [PMID 21277958]; bufalin [PMID 27444971]; cantharidin [PMID 27113412]; carbamazepine [PMID 24752500]; casticin [PMID 29098808]; chromium(6+) [PMID 16166740, 19459161]; chrysazin [PMID 21126053]; cisplatin [PMID 24999622, 27392435].
ENDOG is affected by cobalt dichloride [PMID 19320972]; copper(II) sulfate [PMID 19549813]; cycloheximide [PMID 11007951]; cyclosporin A [PMID 20106945, 25562108]; deguelin [PMID 33512557]; diclofenac [PMID 24752500]; dicrotophos [PMID 28302478]; dorsomorphin [PMID 27188386]; doxorubicin [PMID 29803840]; ellagic acid [PMID 23554011]; fisetin [PMID 28181380]; hydrogen peroxide [PMID 21179406]; isoflavones [PMID 17374662]; organometallic compound [PMID 21437708]; ouabain [PMID 31436044]; paracetamol [PMID 25704631]; perfluorononanoic acid [PMID 32588087]; phorbol 13-acetate 12-myristate [PMID 17309078]; pirinixic acid [PMID 19710929]; potassium dichromate [PMID 23718831]; quercetin [PMID 23727915, 24999622, 30152185]; rotenone [PMID 33512557]; ruthenium molecular entity [PMID 21437708]; sodium arsenite [PMID 12377979, 29361514, 34032870]; sulforaphane [PMID 26833863].
ENDOG is affected by sulindac [PMID 15946692]; tebufenpyrad [PMID 33512557]; thapsigargin [PMID 22378314]; trichostatin A [PMID 24935251]; tunicamycin [PMID 22378314]; valproic acid [PMID 26272509, 27188386, 29154799].